Text mining of the figure suggests these Homo sapiens genes: APC, CD4, FYN, LCK, ZDHHC2, ZDHHC21, LAT, PLCG1, ZDHHC6, ZDHHC9, RASGRP1

Caption: Protein palmitoylation in TCR signaling and T-cell activation. When the TCR engages with MHC-peptide complexes, it triggers a cascade of events. Several proteins are involved in this pathway, such as CD4, CD8, LCK, Fyn, ZAP-70, and PLCγ-1, undergo palmitoylation. This PTM facilitates their proper localization and interaction on the cell membrane. Ultimately, this process leads to the activation of downstream signaling molecules like ERK1/2 and the transcription factor AP-1, which drive T-cell activation
Paper: Palmitoylation-dependent regulation of innate and adaptive immunity: molecular insights and translational opportunities. Binhui Zhou, et al. Cell Mol Biol Lett. 2026;31(NA). PMC13270668, F7
Pathway figure: Protein palmitoylation in TCR signaling and T-cell activation
